Caption: Two major pathways for tRNA import into mitochondria.One pathway utilizes the protein import machinery including the translocases of the outer membrane (TOMs) and inner membrane (TIMs). This pathway has thus far only been described in the import of tRNALysCUU in yeast and is depicted in the left side of the Figure. In this pathway, the imported tRNA is first aminoacylated by its cognate cytoplasmic synthetase (cyto-LysRS), bound by the pre-mitochondrial lysyl tRNA synthetase (pre-mitoLysRS) and with the aid of enolase is delivered to the mitochondrial surface. The complex is then translocated via the protein import machinery, while enolase remains in the cytoplasm where it can start a new import cycle. The second and perhaps phylogenetically the most widely distributed pathway does not require cytoplasmic factors and it is not directly dependent on the protein import machinery. However, various factors may play a role in various organisms including the VDAC (plants), tRNA thiolation (Leishmania but not in T. brucei), etc. In the specific case of T. brucei, the translation elongation factor eEF1a plays a role in delivering the tRNA to the mitochondrial import machinery. This role is similar to that of enolase in yeast, but has yet to be demonstrated in other organisms. In L. tropica, the RNA import complex (RIC) was recently described and is formed by six essential subunits, all are identical to subunits of the respiratory complex. In T. brucei, however, at least one of the essential RIC subunits is not involved in tRNA import; therefore, the pathway may differ between the two organisms despite being evolutionarily closely related.
Paper: Mitochondrial tRNA import – the challenge to understand has just begun. Juan D. Alfonzo, et al. Biol Chem. ;390(8):717-722. PMC4822550, Figure 1
Pathway figure: Two major pathways for tRNA import into mitochondria.One pathway utilizes the protein import machinery including the translocases of the outer membrane (TOMs) and inner membrane (TIMs)
